RHOXF2B: pathway-derived functional interactions
Reactome functional interaction network. Organism: Homo sapiens.

- RHOXF2B is acted on by [expression control] CEBPB, CTCF, E2F6, EP300, FOXA1, FOXA2, HEY1, HNF4A, HNF4G, RAD21, RXRA, SP1, TCF7L2, USF1.